phosphohistidine phosphatase
KEGG ortholog K01112
Symbol: PHPT1
EC: 3.9.1.3

Functional classification
KEGG Orthology (KO) > Not Included in Pathway or Brite > Unclassified: metabolism > Enzymes with EC numbers
Enzymes > 3. Hydrolases > 3.9  Acting on phosphorus-nitrogen bonds > 3.9.1  Acting on phosphorus-nitrogen bonds (only sub-subclass identified to date) > 3.9.1.3  phosphohistidine phosphatase

Genes in model organisms
Homo sapiens (human): PHPT1, MTMR1, MTMR2, MTMR6, MTMR7
Mus musculus (house mouse): Phpt1
Drosophila melanogaster (fruit fly): CG18662, ocn, janB, janA
Caenorhabditis elegans (nematode): phip-1
Rattus norvegicus (rat): Phpt1
Danio rerio (zebrafish): phpt1, si:dkey-51e6.1

Cross-references
GO: 0008969

References
Ek P et al. Identification and characterization of a mammalian 14-kDa phosphohistidine phosphatase. Eur J Biochem 269:5016-23 (2002) doi:10.1046/j.1432-1033.2002.03206.x
